osbpl2b, oxysterol binding protein-like 2b (Danio rerio)
========================================================

Lipid-related gene in the LIPID MAPS Proteome Database (LMP011584). Gene ID 334206. UniProt Q7ZVL1.

Synonyms: osbpl2; Osbpl1a; zgc:55948; wu:fi36a04
Similarity: Belongs to the OSBP family.
GO process: lipid transport (IEA)
Domains: Oxysterol-binding protein; Oxysterol-binding protein, conserved site